Ethylbenzene degradation in an organism that the file does not name
Subsystem of OptFlux repository model iCyn731, a genome-scale metabolic model of an organism that the file does not name. It holds 1 reaction and 2 genes.
The model file names no subsystems; reactions are grouped by the subsystem or pathway that their identifiers have in BiGG, VMH, KEGG or MetaCyc, so a group may be only a fragment of its pathway.

reaction | equation | compartment | EC | gene rule | PMID
rxn03796 | CoA + Benzoyl acetyl-CoA ⇌ Acetyl-CoA + Benzoyl-CoA | cytosol | 2.3.1.16 | Cyan7425_3064 or Cyan7425_4054 | -